Caption: Biosynthesis of ceramide and its conversion into other bioactive sphingolipids. De novo ceramide synthesis begins with the conversion of serine and fatty acyl CoA into 3-ketosphinganine by serine palmitoyl transferase (SPT), then 3-ketosphinganine is converted into dihydrosphingosine. Myriocin is a potent inhibitor of SPT activity. (Dihydro) ceramide synthase (LASS/CerS) acylates dihydrosphingosine to form dihydroceramide, which is then reduced to ceramide by dihydroceramide desaturase. Ceramide is also produced by SMases through SM degradation in SMase pathway. Ceramidase converts ceramide into sphingosine, which is phosphorylated by sphingosine kinase (SK) to generate sphingosine-1-phosphate. Ceramide is phosphorylated by ceramide kinase (CK) yielding ceramide-1-phosphate (C1P). In the salvage or recycling pathway, complex sphingolipids are broken down to ceramide by glucosylceramidase (GCase) and then by ceramidase to sphingosine, which is re-acylated to ceramide by LASS/CerS. Fumonisin B1 inhibits LASS/CerS activity.
Paper: Ceramide and mitochondria in ischemic brain injury. Sergei A Novgorodov, et al. Int J Biochem Mol Biol. 2011;2(4):347-361. PMC3242427, F1
Pathway figure: Biosynthesis of ceramide and its conversion into other bioactive sphingolipids
